Regulon: MetR regulon
Organism: Rhodobacter sphaeroides 2.4.1
Source: RegPrecise 3
Regulator type: Transcription factor
Regulation mode: repressor (activator)
Size: 4 genes in 3 operons
Method: comparative genomics reconstruction; positions are relative to the first gene's start codon
Biological process: Methionine biosynthesis
Effector: Homocysteine
Regulator family: LysR
Regulator locus tag: RSP_2171
Regulog: MetR - Rhodobacterales

Regulated operons:
- metH2-metH. Site: ATGAAACACCTTCAT at -44 (score 4.6). Genes: metH2 (RSP_3347): Methionine synthase I (cobalamin-dependent), methyltransferase domain; metH (RSP_3346): 5-methyltetrahydrofolate--homocysteine methyltransferase (EC 2.1.1.13).
- metF. Site: ATGAATTTGTCTCAC at -61 (score 4.9). Genes: metF (RSP_2172): 5,10-methylenetetrahydrofolate reductase (EC 1.5.1.20).
- metR. Site: GTGAGACAAATTCAT at -48 (score 4.9). Genes: metR (RSP_2171): Homocysteine-responsive transcriptional regulator of methionine metabolism, LysR family.
